# MAP3K8 (mitogen-activated protein kinase kinase kinase 8)

Organism: Homo sapiens
Source: PhosphoSitePlus regulatory sites

Modified sites with a known effect (3):
- S62 phosphorylation: QNDERSKsLLLSGQE | function: enzymatic activity, induced | PMID 16806191
- T290 phosphorylation: FPKDLRGtEIYMSPE | domain Pkinase | function: protein degradation; molecular association, regulation; phosphorylation; enzymatic activity, induced | protein binding: NFkB-p105 (disrupted) | note: required for phosphorylation of Cot Ser62 | PMID 15466476; 15699325; 16806191
- S400 phosphorylation: EDQPRCQsLDSALLE | process: transcription, altered | PMID 12138205

Protein type: EC 2.7.11.25; KINASE; Kinase, protein; Oncoprotein; Protein kinase, STE; Protein kinase, Ser/Thr (non-receptor)
UniProt: P41279
